Participants:
- L-leucine [L-leucine zwitterion] (inside): CHEBI:57427; formula C6H13NO2, charge 0; SMILES CC(C)C[C@H]([NH3+])C(=O)[O-]
- H(+) [hydron] (outside): CHEBI:15378; formula H, charge 1; SMILES [H+]
- L-leucine [L-leucine zwitterion] (outside): CHEBI:57427; formula C6H13NO2, charge 0; SMILES CC(C)C[C@H]([NH3+])C(=O)[O-]
- H(+) [hydron] (inside): CHEBI:15378; formula H, charge 1; SMILES [H+]
Reaction SMILES (left to right): CC(C)C[C@H]([NH3+])C(=O)[O-].[H+]>>CC(C)C[C@H]([NH3+])C(=O)[O-].[H+]
Status: approved, transport across a membrane, chemically balanced.

Enzymes curated in Swiss-Prot (19 proteins, 18 organisms):
- Escherichia coli (strain K12): yjeH, L-methionine/branched-chain amino acid exporter YjeH (P39277; physiological direction left-to-right; experimental; PMID:26319875); leuE, Leucine efflux protein (P76249; physiological direction left-to-right; curator inference; PMID:16098526)
- Citrobacter koseri (strain ATCC BAA-895 / CDC 4225-83 / SGSC4696): leuE, Leucine efflux protein (A8AHJ0; physiological direction left-to-right; by similarity)
- Enterobacter sp. (strain 638): leuE, Leucine efflux protein (A4WB82; physiological direction left-to-right; by similarity)
- Escherichia coli (strain UTI89 / UPEC): leuE, Leucine efflux protein (Q1RAZ2; physiological direction left-to-right; by similarity)
- Escherichia coli O139:H28 (strain E24377A / ETEC): leuE, Leucine efflux protein (A7ZMR9; physiological direction left-to-right; by similarity)
- Escherichia coli O157:H7: leuE, Leucine efflux protein (Q8XDS6; physiological direction left-to-right; by similarity)
- Escherichia coli O1:K1 / APEC: leuE, Leucine efflux protein (A1ABX2; physiological direction left-to-right; by similarity)
- Escherichia coli O6:H1 (strain CFT073 / ATCC 700928 / UPEC): leuE, Leucine efflux protein (Q8FGV4; physiological direction left-to-right; by similarity)
- Escherichia coli O6:K15:H31 (strain 536 / UPEC): leuE, Leucine efflux protein (Q0TH31; physiological direction left-to-right; by similarity)
- Escherichia coli O9:H4 (strain HS): leuE, Leucine efflux protein (A8A0Z3; physiological direction left-to-right; by similarity)
- Klebsiella pneumoniae subsp. pneumoniae (strain ATCC 700721 / MGH 78578): leuE, Leucine efflux protein (A6T7N0; physiological direction left-to-right; by similarity)
- Salmonella choleraesuis (strain SC-B67): leuE, Leucine efflux protein (Q57Q25; physiological direction left-to-right; by similarity)
- Salmonella paratyphi A (strain ATCC 9150 / SARB42): leuE, Leucine efflux protein (Q5PHF4; physiological direction left-to-right; by similarity)
- Salmonella typhi: leuE, Leucine efflux protein (Q8XEV9; physiological direction left-to-right; by similarity)
- Salmonella typhimurium (strain LT2 / SGSC1412 / ATCC 700720): leuE, Leucine efflux protein (Q7CQP8; physiological direction left-to-right; by similarity)
- Shigella boydii serotype 4 (strain Sb227): leuE, Putative leucine efflux protein (Q321T8; physiological direction left-to-right; by similarity)
- Shigella dysenteriae serotype 1 (strain Sd197): leuE, Leucine efflux protein (Q32FT6; physiological direction left-to-right; by similarity)
- Shigella sonnei (strain Ss046): leuE, Leucine efflux protein (Q3Z2D8; physiological direction left-to-right; by similarity)

Literature: PMID:26319875

These participants make up RHEA:28731: L-leucine(in) + H(+)(out) = L-leucine(out) + H(+)(in)
Cross-references: EcoCyc TRANS-RXN0-270; MetaCyc TRANS-RXN0-270
